Phytoene biosynthesis in Sporisorium reilianum (strain SRZ2) (Maize head smut fungus)

Class: Carotenoid biosynthesis

Sub-pathway: all-trans-phytoene from geranylgeranyl diphosphate
Step 1 of 1: Bifunctional lycopene cyclase/phytoene synthase, gene sr13176, UniProt E6ZZ11, EC 5.5.1.19, 2.5.1.32
  all-trans-lycopene = gamma-carotene [RHEA:32219]
  gamma-carotene = all-trans-beta-carotene [RHEA:32239]
  2 (2E,6E,10E)-geranylgeranyl diphosphate => 15-cis-phytoene + 2 diphosphate [RHEA:34475]
  2 (2E,6E,10E)-geranylgeranyl diphosphate => (1R,2R,3R)-prephytoene diphosphate + diphosphate [RHEA:22296]
  (1R,2R,3R)-prephytoene diphosphate => 15-cis-phytoene + diphosphate [RHEA:34479]
  Location: Membrane; Multi-pass membrane protein
  Evidence for the pathway: by similarity
